Category: SLC16 family of monocarboxylate transporters
Organism: Homo sapiens
Source: scConnect, family

Members (14):
- SLC16A1, SLC16A10, SLC16A11, SLC16A12, SLC16A13, SLC16A14, SLC16A2, SLC16A3, SLC16A4, SLC16A5, SLC16A6, SLC16A7, SLC16A8, SLC16A9